CDK16
Organism: Homo sapiens

Complexes listed under this subunit:
1. CDK16 x2 [PDB; PDB:5g6v]
2. CyclinY/CDK16: CDK16, CCNY [ComplexPortal, SIGNOR; PMID 32098961, 14755292, 19524571]